solute carrier family 9 (sodium/hydrogen exchanger), member 6/7
KEGG ortholog K12041
Symbol: SLC9A6_7, NHE6_7

Pathways:
* Cardiac muscle contraction (map04260)

Diseases:
* X-linked intellectual developmental disorder (H00480)
* Christianson syndrome (H01914)
* X-linked female-restricted neurodegenerative disorder with parkinsonism and cognitive impairment (H02975)

Functional classification:
* KEGG Orthology (KO) > Brite Hierarchies > Protein families: signaling and cellular processes > Transporters
* Transporters > Solute carrier family (SLC) > SLC9: Na+/H+ exchanger

Genes in model organisms:
* Homo sapiens (human): SLC9A6, SLC9A7
* Mus musculus (house mouse): Slc9a7, Slc9a6
* Drosophila melanogaster (fruit fly): Nhe3
* Caenorhabditis elegans (nematode): nhx-5
* Saccharomyces cerevisiae (budding yeast): NHX1
* Rattus norvegicus (rat): Slc9a6, Slc9a7
* Danio rerio (zebrafish): slc9a7, slc9a6b, slc9a6a
* Schizosaccharomyces pombe (fission yeast): SPOM_SPAC15A10.06

Cross-references:
* COG: COG0025
* GO: 0015385
* TC: 2.A.36.1.3 2.A.36.1.12 2.A.36.1.14

References:
* Numata M and Orlowski J. Molecular cloning and characterization of a novel (Na+,K+)/H+ exchanger localized to the trans-Golgi network. J Biol Chem 276:17387-94 (2001) doi:10.1074/jbc.M101319200
* Pardo JM et al. Alkali cation exchangers: roles in cellular homeostasis and stress tolerance. J Exp Bot 57:1181-99 (2006) doi:10.1093/jxb/erj114
* Brett CL et al. Evolutionary origins of eukaryotic sodium/proton exchangers. Am J Physiol Cell Physiol 288:C223-39 (2005) doi:10.1152/ajpcell.00360.2004
